Target: CNTNAP3B
Organism: Homo sapiens
Identifier: Q96NU0
Protein name: Contactin-associated protein-like 3B

Regulation collected from pathway and interaction resources:
- FOXP3 (Forkhead box protein P3) regulates transcription of CNTNAP3B [HTRIdb; PMID 20554955]

Intercellular roles and location: adhesion, cell adhesion, cell surface, intracellular, plasma membrane transmembrane, receptor, transmembrane, transmembrane predicted